Reaction: diphosphate (MNXM11) + phosphatidylethanolamine dihexadec-9enoyl (MNXM1945) + AMP (MNXM728294) = 2-Acyl-sn-glycero-3-phosphoethanolamine hexadec-9-enoyl (MNXM146495) + ATP (MNXM3) + hexadecenoate (MNXM900)
Not balanced or not checked.

The same reaction in each source database:
- ModelSEED: ATP + hexadecenoate + 2-Acyl-sn-glycero-3-phosphoethanolamine hexadec-9-enoyl = PPi + AMP + H+ + phosphatidylethanolamine dihexadec-9enoyl

Names: 2-acyl-glycerophospho-ethanolamine acyltransferase (n-C16:1); 2AGPEAT161; acyl-[acyl-carrier-protein]--phospholipid O-acyltransferase
EC numbers: 2.3.1.40 (acyl-[acyl-carrier-protein]--phospholipid O-acyltransferase)
Source identifiers: ModelSEED rxn07950
MetaNetX MNXR135695
